Pathway figure: Signaling involved in autophagy machinery in keratinocytes and therapeutic approaches for skin diseases
Paper: The signaling involved in autophagy machinery in keratinocytes and therapeutic approaches for skin diseases. Li Li, et al. Oncotarget. 2016 Aug 2;7(31):50682-50697. PMC5226613, Figure 1
Candidate Homo sapiens genes, from OCR of the figure and alias matching: FGFR2, TSC2, MEI1, MTOR, ATG12, BNIP3, RAC1, FGF7

Caption: In response to changes of nutrients, energy and intracellular calcium and calmodulin, LKB1 and CaMK activate AMPK following direct modulation of downstream TSC2, raptor and ULK1. The mTOR inhibited by TSC2 or p18 is accompanied with inhibited p70S6K. Beclin1 promoting autophagy process while is inhibited through its bindings with Bcl2 or Mcl-1. ATG5–ATG12–ATG16L1 complex and LC3-II engage in the process from initiation of phagophore elongation to autophagosome formation. The iASPP depletion represses Mcl-1 or promotes ATG5–ATG12–ATG16L1 action. Armus promotes initiation of phagophore which could be blocked by Rac1. Rab9 could be assembled to double-membrane vesicles independently of ATG5/ATG7 and LC3. FGF7-FGFR2 signal stimulates the processes of formation and turnover of autophagosomes. BNIP3 promotes autophagy process but without recognized molecular target yet.
